Organism: Homo sapiens

Ligands in cell-cell communication lists:
1. WNT10B (Protein Wnt-10b): listed by CellCall (via LIANA), CellChatDB (via LIANA), CellChatDB v2, Cellinker (via LIANA), ICELLNET v2, LIANA consensus, OmniPath ligrecextra; WNT signalling; secreted signaling; KEGG: hsa04310; Wnt pathway; PMID 23209147, 30594556
2. WNT3A (Protein Wnt-3a): listed by CellCall (via LIANA), CellChatDB (via LIANA), CellChatDB v2, Cellinker (via LIANA), ICELLNET v2, LIANA consensus, OmniPath ligrecextra; WNT signalling; secreted signaling; KEGG: hsa04310; Wnt pathway; PMID 23209147, 24032637, 35303793, 21665003, 21128903
3. WNT4 (Protein Wnt-4): listed by CellCall (via LIANA), CellChatDB (via LIANA), CellChatDB v2, Cellinker (via LIANA), ICELLNET v2, LIANA consensus, OmniPath ligrecextra; WNT signalling; secreted signaling; KEGG: hsa04310; Wnt pathway; PMID 23209147, 24032637, 35303793, 15265686, 21541287
4. WNT1 (Proto-oncogene Wnt-1): listed by CellCall (via LIANA), CellChatDB (via LIANA), CellChatDB v2, Cellinker (via LIANA), LIANA consensus, OmniPath ligrecextra; WNT signalling; secreted signaling; KEGG: hsa04310; PMID 23209147
5. WNT10A (Protein Wnt-10a): listed by CellCall (via LIANA), CellChatDB (via LIANA), CellChatDB v2, Cellinker (via LIANA), LIANA consensus, OmniPath ligrecextra; WNT signalling; secreted signaling; KEGG: hsa04310; PMID 23209147
6. WNT16 (Protein Wnt-16): listed by CellCall (via LIANA), CellChatDB (via LIANA), CellChatDB v2, Cellinker (via LIANA), LIANA consensus, OmniPath ligrecextra; WNT signalling; secreted signaling; KEGG: hsa04310; PMID 23209147
7. WNT2 (Protein Wnt-2): listed by CellCall (via LIANA), CellChatDB (via LIANA), CellChatDB v2, Cellinker (via LIANA), LIANA consensus, OmniPath ligrecextra; WNT signalling; secreted signaling; KEGG: hsa04310; PMID 23209147
8. WNT2B (Protein Wnt-2b): listed by CellCall (via LIANA), CellChatDB (via LIANA), CellChatDB v2, Cellinker (via LIANA), LIANA consensus, OmniPath ligrecextra; WNT signalling; secreted signaling; KEGG: hsa04310; PMID 23209147
9. WNT3 (Proto-oncogene Wnt-3): listed by CellCall (via LIANA), CellChatDB (via LIANA), CellChatDB v2, Cellinker (via LIANA), LIANA consensus, OmniPath ligrecextra; WNT signalling; secreted signaling; KEGG: hsa04310; PMID 23209147
10. WNT6 (Protein Wnt-6): listed by CellCall (via LIANA), CellChatDB (via LIANA), CellChatDB v2, Cellinker (via LIANA), LIANA consensus, OmniPath ligrecextra; WNT signalling; secreted signaling; KEGG: hsa04310; PMID 23209147
11. WNT7A (Protein Wnt-7a): listed by CellCall (via LIANA), CellChatDB (via LIANA), CellChatDB v2, Cellinker (via LIANA), LIANA consensus, OmniPath ligrecextra; WNT signalling; secreted signaling; KEGG: hsa04310; PMID 23209147
12. WNT7B (Protein Wnt-7b): listed by CellCall (via LIANA), CellChatDB (via LIANA), CellChatDB v2, Cellinker (via LIANA), LIANA consensus, OmniPath ligrecextra; WNT signalling; secreted signaling; KEGG: hsa04310; PMID 23209147
13. WNT8A (Protein Wnt-8a): listed by CellCall (via LIANA), CellChatDB (via LIANA), CellChatDB v2, Cellinker (via LIANA), LIANA consensus, OmniPath ligrecextra; WNT signalling; secreted signaling; KEGG: hsa04310; PMID 23209147
14. WNT8B (Protein Wnt-8b): listed by CellCall (via LIANA), CellChatDB (via LIANA), CellChatDB v2, Cellinker (via LIANA), LIANA consensus, OmniPath ligrecextra; WNT signalling; secreted signaling; KEGG: hsa04310; PMID 23209147
15. WNT9A (Protein Wnt-9a): listed by CellCall (via LIANA), CellChatDB (via LIANA), CellChatDB v2, Cellinker (via LIANA), LIANA consensus, OmniPath ligrecextra; WNT signalling; secreted signaling; KEGG: hsa04310; PMID 23209147
16. WNT9B (Protein Wnt-9b): listed by CellCall (via LIANA), CellChatDB (via LIANA), CellChatDB v2, Cellinker (via LIANA), LIANA consensus, OmniPath ligrecextra; WNT signalling; secreted signaling; KEGG: hsa04310; PMID 23209147
17. WNT5B (Protein Wnt-5b): listed by ICELLNET (via LIANA), ICELLNET v2, LIANA consensus; Wnt pathway; PMID 34017835
18. APCDD1 (Protein APCDD1): listed by OmniPath ligrecextra; inhibition
19. BAMBI (BMP and activin membrane-bound inhibitor homolog): listed by OmniPath ligrecextra; stimulation
20. RNF43 (E3 ubiquitin-protein ligase RNF43): listed by OmniPath ligrecextra; inhibition
21. WNT5A (Protein Wnt-5a): listed by ICELLNET v2; Wnt pathway; PMID 24032637, 35303793
22. ZNRF3 (E3 ubiquitin-protein ligase ZNRF3): listed by OmniPath ligrecextra; inhibition

Receptor: FZD6+LRP6